Reaction: Medium-chain 3-oxoacyl-[acyl-carrier protein] + Glycerone phosphate <=> 2-Oxo-3-(phosphooxy)propyl 3-oxoalkanoate + Acyl-carrier protein
KEGG reaction R12289

Equation:
Medium-chain 3-oxoacyl-[acyl-carrier protein] + Glycerone phosphate <=> 2-Oxo-3-(phosphooxy)propyl 3-oxoalkanoate + Acyl-carrier protein

Compounds:
Glycerone phosphate (C00111, C3H7O6P)
Acyl-carrier protein (C00229, HSR)
Medium-chain 3-oxoacyl-[acyl-carrier protein] (C22064, C3H2O2SR2)
2-Oxo-3-(phosphooxy)propyl 3-oxoalkanoate (C22065, C6H8O8PR)

Substrate-product pairs:
Acyl-carrier protein / Medium-chain 3-oxoacyl-[acyl-carrier protein] (RC00039)
Glycerone phosphate / 2-Oxo-3-(phosphooxy)propyl 3-oxoalkanoate (RC00041)

Enzymes:
phosphorylated butenolide synthase (EC 2.3.1.277)

Comment:
the first step of two-step reaction (see R13418, R12289+R13419)

Cross-references:
RHEA: 56863
